Enzyme class EC 1.12.-.-: Oxidoreductases > Acting on hydrogen as donors

Members:

- EC 1.12.1.-: With NAD(+) or NADP(+) as acceptor
- EC 1.12.2.-: With a cytochrome as acceptor
- EC 1.12.5.-: With a quinone or similar compound as acceptor
- EC 1.12.7.-: With an iron-sulfur protein as acceptor
- EC 1.12.98.-: With other, known, acceptors
- EC 1.12.99.-: With other acceptors
